ADAMTS13
Organism: Homo sapiens
Protein name: A disintegrin and metalloproteinase with thrombospondin motifs 13

Receptors in cell-cell communication lists:
- CD163 (Scavenger receptor cysteine-rich type 1 protein M130): listed by ConnectomeDB2025; PMID 29296945
- CD36 (Platelet glycoprotein 4): listed by ConnectomeDB2025; PMID 19389207